Candidate Homo sapiens genes, from OCR of the figure and alias matching: APC, SMO, CTNNB1, SUFU

Caption: . Signaling pathways related to the primary cilia. (A) Canonical Hedgehog (HH) signaling pathway: under basal condition without HH ligands, the HH receptor Patched (Ptch) inhibits the activity of smoothened (SMO). In this condition, the suppressor of fused (SUFU) binds to the GLI transcription factor and prevents GLI activation. If HH binds to Ptch, SMO migrates to the cilia and activates GLI. GLI leaves cilia and activates the transcription of GLI target genes in the nucleus. (B) Canonical Wnt/β-catenin signaling pathway: without Wnt ligands, β-catenin is ubiquitinated by a destruction complex and degraded by the proteasome. The β-catenin destruction complex is composed of axin, casein kinase-1α (CK-1α), adenomatosis polyposis coli (APC), protein phosphatase 2A (PP2A), and glycogen synthase kinase-3 (GSK-3β). When Wnt ligands bind the Frizzled (Fzd) family receptor and its coreceptor low density lipoprotein receptor-related protein-5/6 (LRP-5/6), the Fzd receptor transmits the signal to inactivate the β-catenin destruction complex. Therefore, β-catenin accumulates in the cytoplasm and translocates to the nucleus where it regulates target gene expression along with the transcriptional coactivator T-cell-specific transcription factor (TCF) family. Dsh, Dishevelled.
Paper: Primary Cilia as a Signaling Platform for Control of Energy Metabolism. Do Kyeong Song, et al. Diabetes Metab J. 2018 Apr;42(2):117-127. PMC5911514, F2
Pathway figure: Primary Cilia as a Signaling Platform for Control of Energy Metabolism
